Pathway: phospholipid metabolism
Organism: Thermus thermophilus (strain ATCC BAA-163 / DSM 7039 / HB27)

Class: Lipid metabolism

Member: Phosphate acyltransferase, gene plsX (TT_C1384), UniProt Q72HV0, EC 2.3.1.274
  a fatty acyl-[ACP] + phosphate = an acyl phosphate + holo-[ACP] [RHEA:42292]
  Location: Cytoplasm
  Function: Catalyzes the reversible formation of acyl-phosphate (acyl-PO(4)) from acyl-[acyl-carrier-protein] (acyl-ACP). This enzyme utilizes acyl-ACP as fatty acyl donor, but not acyl-CoA.
  Evidence for the pathway: by sequence model
Member: Glycerol-3-phosphate acyltransferase, gene plsY (TT_C0841), UniProt Q9ZAF3, EC 2.3.1.275
  an acyl phosphate + sn-glycerol 3-phosphate = a 1-acyl-sn-glycero-3-phosphate + phosphate [RHEA:34075]
  Location: Cell inner membrane; Multi-pass membrane protein
  Function: Catalyzes the transfer of an acyl group from acyl-phosphate (acyl-PO(4)) to glycerol-3-phosphate (G3P) to form lysophosphatidic acid (LPA). This enzyme utilizes acyl-phosphate as fatty acyl donor, but not acyl-CoA or acyl-ACP.
  Evidence for the pathway: by sequence model
